Rifampin
Leucoraja erinaceus, Comparative Toxicogenomics Database, MeSH D012293

Rifampin results in increased activity of protein:
- NR1H5 (PMID 17567710)
